isoprene biosynthesis II (engineered) (MetaCyc pathway)

9 reactions in ModelSEED biochemistry, ordered through shared intermediates.

1. 2 NADP + CoA + Mevalonic acid <=> 2 NADPH + 2 H+ + HMG-CoA
  (R)-Mevalonate:NADP+ oxidoreductase (CoA acylating), rxn01501; EC 1.1.1.34; dG'0 3.8 +/- 0.6 kcal/mol (eQuilibrator)
2. ATP + Mevalonic acid <=> ADP + H+ + 5-phosphomevalonate
  ATP:(R)-mevalonate 5-phosphotransferase, rxn01607; EC 2.7.1.36; dG'0 -2.5 +/- 0.5 kcal/mol (eQuilibrator)
3. ATP + H+ + 5-phosphomevalonate <=> ADP + 5-diphosphomevalonate
  ATP:(R)-5-phosphomevalonate phosphotransferase, rxn02322; EC 2.7.4.2; dG'0 -0.2 +/- 0.2 kcal/mol (openTECR)
4. ATP + 5-diphosphomevalonate => ADP + Phosphate + CO2 + H+ + Isopentenyldiphosphate
  ATP:(R)-5-diphosphomevalonate carboxy-lyase (adding ATP; isopentenyl-diphosphate-forming), rxn00829; EC 4.1.1.33
5. Isopentenyldiphosphate <=> DMAPP
  Isopentenyl-diphosphate delta3-delta2-isomerase, rxn00830; EC 5.3.3.2; dG'0 -1.2 +/- 0.0 kcal/mol (openTECR)
6. DMAPP => PPi + Isoprene
  dimethylallyl-diphosphate diphosphate-lyase (isoprene-forming), rxn11733; EC 4.2.3.27
7. CoA => 2 Acetyl-CoA
  unnamed reaction, rxn43338
8. 2 Acetyl-CoA <=> CoA + Acetoacetyl-CoA
  Acetyl-CoA:acetyl-CoA C-acetyltransferase, rxn00178; EC 2.3.1.9; dG'0 5.7 +/- 0.6 kcal/mol (openTECR)
9. H2O + Acetyl-CoA + Acetoacetyl-CoA => CoA + H+ + HMG-CoA
  acetyl-CoA:acetoacetyl-CoA C-acetyltransferase (thioester-hydrolysing, carboxymethyl-forming), rxn01454; EC 2.3.3.10, 4.1.3.5; dG'0 -6.2 +/- 0.6 kcal/mol (eQuilibrator)

Classes: Hemiterpene Biosynthesis; Terpenoid Biosynthesis; Secondary Metabolite Biosynthesis

Contains: mevalonate pathway I